Reaction: hexadecanoate (MNXM108) + 2 H(+) (MNXM1) + 2-hexadecanoyl-sn-glycero-3-phospho-(1'-sn-glycerol) (MNXM34740) = dipalmitoyl phosphatidylglycerol (MNXM734041) + H2O (WATER)
Mass and charge balanced.
Compounds:
- hexadecanoate (MNXM108; chebi:7896), C16H31O2, charge -1, SMILES CCCCCCCCCCCCCCCC(=O)[O-]
- H(+) (MNXM1; mnx:PROTON), H, charge 1, SMILES [H+]
- 2-hexadecanoyl-sn-glycero-3-phospho-(1'-sn-glycerol) (MNXM34740; slm:000046415), C22H44O9P, charge -1, SMILES CCCCCCCCCCCCCCCC(=O)O[C@H](CO)COP(=O)([O-])OC[C@@H](O)CO
- dipalmitoyl phosphatidylglycerol (MNXM734041; chebi:60724), C38H75O10P, charge 0, SMILES CCCCCCCCCCCCCCCC(=O)OCC(COP(=O)(O)OCC(O)CO)OC(=O)CCCCCCCCCCCCCCC
- H2O (WATER; mnx:WATER), H2O, charge 0, SMILES [H]O[H]

The same reaction in each source database:
- BiGG: 2-Acyl-sn-glycero-3-phosphoglycerol (n-C16:0) + H+ + Hexadecanoate (n-C16:0) = H2O H2O + Phosphatidylglycerol (dihexadecanoyl, n-C16:0)
- VMH: Water + Phosphatidylglycerol (dihexadecanoyl, n-C16:0) => h + Hexadecanoate (n-C16:0) + 2-Acyl-sn-glycero-3-phosphoglycerol (n-C16:0)

Names: Phospholipase A1 (phosphatidylglycerol, n-C16:0) (periplasm)

Source identifiers: BiGG PLIPA1G160pp, VMH PLIPA1G160
MetaNetX MNXR102984
